Relations of Homo sapiens ZNF571 in Comparative Toxicogenomics Database, through Pathway Commons

ZNF571 is affected by aflatoxin M1 [PMID 30928695]; cisplatin [PMID 27392435]; cyclosporin A [PMID 20106945, 25562108]; formaldehyde [PMID 20655997]; geraniol [PMID 27683099]; gold molecular entity [PMID 34973136]; leflunomide [PMID 28988120]; methylparaben [PMID 31745603]; paracetamol [PMID 26690555]; sunitinib [PMID 31533062]; valproic acid [PMID 28001369]; vorinostat [PMID 27188386].